A compound

## Properties
Formula: C75H62O30
Exact mass: 1442.3326
Mol weight: 1443.27

This compound is Arecatannin B2.
KEGG compound C17896

## Cross-references
PubChem: 163311889
